Organism: Saccharolobus islandicus (strain M.14.25 / Kamchatka #1) (Sulfolobus islandicus)

Member: [LysW]-lysine/[LysW]-ornithine hydrolase, gene lysK (M1425_1978), UniProt C3MYT6, EC 3.5.1.130, 3.5.1.132
  [amino-group carrier protein]-C-terminal-gamma-(L-lysyl)-L-glutamate + H2O = [amino-group carrier protein]-C-terminal-L-glutamate + L-lysine [RHEA:48684]
  [amino-group carrier protein]-C-terminal-gamma-(L-ornithyl)-L-glutamate + H2O = [amino-group carrier protein]-C-terminal-L-glutamate + L-ornithine [RHEA:52676]
  Cofactors: Zn(2+), Co(2+)
  Location: Cytoplasm
  Evidence for the pathway: by sequence model
Member: [LysW]-aminoadipate/[LysW]-glutamate kinase, gene lysZ (M1425_1983), UniProt C3MYU1, EC 2.7.2.17, 2.7.2.19
  [amino-group carrier protein]-C-terminal-N-(1,4-dicarboxybutan-1-yl)-L-glutamine + ATP = [amino-group carrier protein]-C-terminal-N-(1-carboxy-5-phosphooxy-5-oxopentan-1-yl)-L-glutamine + ADP [RHEA:41944]
  [amino-group carrier protein]-C-terminal-gamma-(L-glutamyl)-L-glutamate + ATP = [amino-group carrier protein]-C-terminal-gamma-(5-phospho-L-glutamyl)-L-glutamate + ADP [RHEA:52632]
  Location: Cytoplasm
  Function: Involved in both the arginine and lysine biosynthetic pathways. Phosphorylates the LysW-bound precursors glutamate (for arginine biosynthesis), respectively alpha-aminoadipate (for lysine biosynthesis).
  Evidence for the pathway: by sequence model

Sub-pathway: carbamoyl phosphate from bicarbonate
Step 1 of 1: Carbamoyl phosphate synthase large chain, gene carB (M1425_1493), UniProt C3MW21, EC 6.3.4.16, 6.3.5.5
  hydrogencarbonate + L-glutamine + 2 ATP + H2O = carbamoyl phosphate + L-glutamate + 2 ADP + phosphate + 2 H(+) [RHEA:18633]
  hydrogencarbonate + NH4(+) + 2 ATP = carbamoyl phosphate + 2 ADP + phosphate + 2 H(+) [RHEA:18029]
  Cofactors: Mg(2+), Mn(2+)
  Evidence for the pathway: by sequence model

Pathway: L-arginine biosynthesis (amino-acid biosynthesis) in Saccharolobus islandicus (strain M.14.25 / Kamchatka #1) (Sulfolobus islandicus).
